Kinetic measurements of one enzymatic reaction
Arabidopsis thaliana: sterol 3beta-glucosyltransferase (EC 2.4.1.173).
  forward direction; rate law Michaelis-Menten; recombinant; pH 8, 37 °C; Vmax 1.5e-11 mol s^-1 g^-1, Km(Brassicasterol) 3e-05 M
Withania somnifera: sterol 3beta-glucosyltransferase (EC 2.4.1.173).
  forward direction; rate law Michaelis-Menten; recombinant; pH 8, 37 °C; Km(Brassicasterol) 4.5e-06 M, Vmax 3.333e-12 mol s^-1 g^-1
Also curated for: Arabidopsis thaliana EC 2.4.1.173 sterol 3beta-glucosyltransferase (PMID 17324374); Withania somnifera EC 2.4.1.173 sterol 3beta-glucosyltransferase (PMID 17324374).

Reaction: UDPglucose + Brassicasterol <-> UDP + Brassicasterol 3beta-D-glucoside (SABIO-RK)
MetaNetX Reaction: MNXR144309